S100A3 (S100 calcium binding protein A3)
Signalling relations curated in SPIKE. Organism: Homo sapiens.

Interacts with: S100A3 (Y2H) [PMID 15171681]; S100A3 (Y2H) [PMID 15171681]; S100A1 (Y2H) [PMID 15171681]; DLG3 (IP) [PMID 17353931]; MOK (IP) [PMID 16061848]